delphinidin
organism not stated, Comparative Toxicogenomics Database, MeSH C017185

Delphinidin results in decreased activity of protein:
- FYN (PMID 19174152)

Interactions in context:
- [delphinidin results in decreased activity of FYN protein] inhibits the reaction [TNF protein results in increased expression of PTGS2] (PMID 19174152)
- delphinidin inhibits the reaction [TNF protein results in increased expression of PTGS2] (PMID 19174152)
- delphinidin inhibits the reaction [TNF protein results in increased phosphorylation of RPS6KA5 protein] (PMID 19174152)
